Reaction: H2O + Succinyl-Arg-Arg-Tyr-Ile-Lys-Ala-Ser-Glu-Pro-Pro-NH2 <-> Ser-Glu-Pro-Pro-NH2 + Succinyl-Arg-Arg-Tyr-Ile-Lys-Ala- (SABIO-RK)

Human herpesvirus 6: Serine endopeptidases (EC 3.4.21).
  - H2O + Succinyl-Arg-Arg-Tyr-Ile-Lys-Ala-Ser-Glu-Pro-Pro-NH2 => Succinyl-Arg-Arg-Tyr-Ile-Lys-Ala- + Ser-Glu-Pro-Pro-NH2; recombinant; pH 8.5, 21 °C; kcat/Km(Succinyl-Arg-Arg-Tyr-Ile-Lys-Ala-Ser-Glu-Pro-Pro-NH2) 1683 M^-1 s^-1, kcat 0.95 s^-1, Km(Succinyl-Arg-Arg-Tyr-Ile-Lys-Ala-Ser-Glu-Pro-Pro-NH2) 0.0006 M